Relations of Homo sapiens ZNF395 in PhosphoSitePlus, through Pathway Commons

ZNF395 has its phosphorylation controlled by CHEK1 [PMID 19690332, 21851590, 22251793, 22617229, 23749302, 23911959 and 3 more].